RLBP1 (retinaldehyde binding protein 1)
Signalling relations curated in SPIKE. Organism: Homo sapiens.

Interacts with: RDH5 (IP) [PMID 16189514]